Curated chemical-gene interactions, Comparative Toxicogenomics Database
Organism: organism not stated

Effects on cell and tissue processes:
- the compound results in decreased intermediate filament cytoskeleton organization, in Hepatocytes, Cells, Cultured (PMID 1370395)
- the compound results in increased necrotic cell death, in Hepatocytes, Cells, Cultured (PMID 1370395)
- the compound results in increased negative regulation of phosphoprotein phosphatase activity, in Hepatocytes, Cells, Cultured (PMID 1370395)
- the compound results in increased positive regulation of protein phosphorylation, in Hepatocytes, Cells, Cultured (PMID 1370395)

Compound: Microcystins (MeSH D052998)
